dock1 (ZFIN:ZDB-GENE-080108-5)
GO-CAM causal activity model. Organism: Danio rerio.

Annotated activities:
- dock1 acts causally upstream of or within myelination in peripheral nervous system [mutant phenotype: PMID 30089513]
- dock1 acts causally upstream of or within myoblast fusion [mutant phenotype: PMID 17670792]